SCARNA5 (Homo sapiens): relations recorded in Comparative Toxicogenomics Database

SCARNA5 is affected by Lactic Acid [PMID 30851411]; aflatoxin B1 [PMID 27153756]; doxorubicin [PMID 29803840].